Reaction: 2-Oxopentanoate <-> CO2 + Butanal (SABIO-RK)

Pseudomonas putida: benzoylformate decarboxylase (EC 4.1.1.7), mdlC (P20906). Source: Exchanging the substrate specificities of pyruvate decarboxylase from Zymomonas mobilis and benzoylformate decarboxylase from Pseudomonas putida (PMID 15930043).
  2-Oxopentanoate => Butanal + CO2
  2-Oxopentanoate => CO2 + Butanal; rate law Michaelis-Menten; recombinant; pH 6, 30 °C; kcat/Km(2-Oxopentanoate) 7400 M^-1 s^-1, concentration(2-Oxopentanoate) 3e-05 to 0.03 M, Km(2-Oxopentanoate) 0.006 M, Ki(2-Oxopentanoate) 0.02 M, kcat 44.3 s^-1
Zymomonas mobilis: pyruvate decarboxylase (EC 4.1.1.1), pdc (P06672). Source: Exchanging the substrate specificities of pyruvate decarboxylase from Zymomonas mobilis and benzoylformate decarboxylase from Pseudomonas putida (PMID 15930043).
  2-Oxopentanoate => CO2 + Butanal; rate law Michaelis-Menten; recombinant; pH 6.5, 30 °C; Km(2-Oxopentanoate) 0.0076 M, kcat/Km(2-Oxopentanoate) 7000 M^-1 s^-1, kcat 53 s^-1, concentration(2-Oxopentanoate) 3e-05 to 0.03 M
  2-Oxopentanoate => CO2 + Butanal
  2-Oxopentanoate => Butanal + CO2